MNXR150839: versiconal hydro-lyase (versicolorin-B forming)

Reaction: (2S-3S)-versiconal hemiacetal = versicolorin B + H2O
Mass and charge balanced.
Compounds:
- (2S-3S)-versiconal hemiacetal (MNXM741463; chebi:77950), C18H13O8, charge -1, SMILES O=C1C2=CC3=C(C(O)=C2C(=O)C2=C1C=C([O-])C=C2O)[C@H](CCO)[C@@H](O)O3
- versicolorin B (MNXM9227; chebi:77951), C18H11O7, charge -1, SMILES O=C1C2=CC3=C(C(O)=C2C(=O)C2=C1C=C([O-])C=C2O)[C@@H]1CCO[C@@H]1O3
- H2O (WATER; mnx:WATER), H2O, charge 0, SMILES [H]O[H]
EC numbers: 4.2.1.143 (versicolorin B synthase)

The same reaction in each source database:
- KEGG R10402 (versiconal hydro-lyase (versicolorin-B forming)): Versiconal <=> Versicolorin B + H2O
- MetaCyc RXN-9494: versiconal => versicolorin B + H2O + H+
- Rhea 33859: (2S-3S)-versiconal hemiacetal = versicolorin B + H2O
- ModelSEED rxn25621 (RXN-9494.c): versiconal = H2O + Versicolorin C
- ModelSEED rxn40211 (versiconal hydro-lyase (versicolorin-B forming)): Versiconal = H2O + Versicolorin C
